Protein ALEX (gene GNAS, UniProt P84996, HMDBP02731, locus 20q13.3); also called Alternative gene product encoded by XL-exon

Organism: Homo sapiens
Type: enzyme
Location: Cell membrane; Peripheral membrane protein; Cell projection; ruffle
Specific function: May inhibit the adenylyl cyclase-stimulating activity of guanine nucleotide-binding protein G(s) subunit alpha which is produced from the same locus in a different open reading frame

Associated metabolites
Guanosine triphosphate; Guanosine diphosphate; Guanosine monophosphate

References
PMID 11780052, PMID 16959974, PMID 11067869, PMID 11294659, PMID 11029463, PMID 12858292, PMID 12727968, PMID 14561710, PMID 15800843, PMID 15592469, PMID 12719376, PMID 15148396